NADP synthesis

Organism: Theileria annulata Ankara
Source: Library of Apicomplexan Metabolic Pathways (LAMP)

Enzymes:
- NAD+ kinase; EC Number: 2.7.1.23; Gene id: TA16300

Nicotinic acid (anionic form: nicotinate) is also known as niacin or vitamin B3. Nicotinamide is the amide derivative of nicotinic acid. Nicotinate and nicotinamide are essential for organisms as the precursors for generation of coenzymes, NAD+ and NADP+, which are essential for redox reactions and carry electrons from one reaction to another. They therefore exist in oxidised (NAD(P)+) and reduced (NAD(P)H) forms. These coenzymes are crucial for many metabolic pathways including glycolysis, TCA cycle, pentose phosphate cycle, fatty acid biosynthesis and metabolism pathways and many others. The apicomplexans such as Plasmodium falciparum and Toxoplasma gondii cannot synthesise nicotinate and nicotinamide de novo, but, they can salvage it from host or extracellular medium. These organisms can incorporate salvaged vitamin B3 derivatives to synthesise NAD+ and NADP+. In contrast, Cryptosporidium and Piroplasma species do not possess the genes for the enzymes catalysing synthesis of NAD+ from nicotinate and nicotinamide. Piroplasma species possess NAD+ kinase suggesting that they salvage NAD+ from host and convert it to NADP+.
